Sesquiterpenoid and triterpenoid biosynthesis

ModelSEED model template for microbial. Each reaction is followed by the functional roles that bring it into a model.

Farnesyldiphosphate <=> PPi + Pentalenene (rxn01656; conditional)
2 NADPH + 2 O2 + 2 H+ + Pentalenene => 3 H2O + 2 NADP + Pentalen-13-al (rxn16655; conditional)
Farnesyldiphosphate <=> PPi + Trichodiene (rxn01657; conditional)
Farnesyldiphosphate <=> PPi + Aristolochene (rxn01658; conditional)
Farnesyldiphosphate <=> PPi + (+)-delta-Cadinene (rxn01661; conditional)
H2O + Supraene <=> Tetrahymanol (rxn02064; conditional)
2-trans,6-trans-Farnesol <=> 2-cis,6-trans-Farnesol (rxn02338; conditional)
  requires: farnesol 2-isomerase (EC 5.2.1.9)
Squalene 2,3-oxide <=> Lupeol (rxn04327; conditional)
Squalene 2,3-oxide <=> beta-Amyrin (rxn04330; conditional)
Squalene 2,3-oxide <=> alpha-Amyrin (rxn04332; conditional)
Farnesyldiphosphate <=> PPi + Vetispiradiene (rxn04379; conditional)
Supraene <=> Diploptene (rxn05070; conditional)
H2O + Supraene <=> 22-Hopanol (rxn05071; conditional)
Farnesyldiphosphate <=> PPi + Amorpha-4,11-diene (rxn07446; conditional)
H2O + Farnesyldiphosphate <=> PPi + Germacradienol (rxn07462; conditional)
Farnesyldiphosphate <=> PPi + (-)-Germacrene D (rxn07463; conditional)
Farnesyldiphosphate <=> PPi + (+)-Germacrene A (rxn07464; conditional)
Farnesyldiphosphate <=> PPi + epi-Isozizaene (rxn07621; conditional)
H2O + Farnesyldiphosphate <=> PPi + Nerolidol (rxn11885; conditional)
Farnesyldiphosphate <=> PPi + Humulene (rxn12056; conditional)
Farnesyldiphosphate <=> PPi + gamma-Humulene (rxn12181; conditional)
Farnesyldiphosphate <=> PPi + Caryophyllene (rxn12182; conditional)
Farnesyldiphosphate <=> PPi + Longifolene (rxn12183; conditional)
Farnesyldiphosphate <=> PPi + Germacrene B (rxn12186; conditional)
Farnesyldiphosphate <=> PPi + beta-Selinene (rxn12187; conditional)
Farnesyldiphosphate <=> PPi + (+)-Valencene (rxn14163; conditional)
Farnesyldiphosphate <=> PPi + beta-Farnesene (rxn14215; conditional)
H2O + Farnesyldiphosphate <=> PPi + Levomenol (rxn14233; conditional)
Farnesyldiphosphate <=> PPi + alpha-Farnesene (rxn14294; conditional)
NADPH + O2 + H+ + (5S)-Albaflavenol => 2 H2O + NADP + Albaflavenone (rxn15822; conditional)
NADPH + O2 + H+ + (5R)-Albaflavenol => 2 H2O + NADP + Albaflavenone (rxn15824; conditional)
H2O + Farnesyldiphosphate <=> PPi + 8-epi-Cedrol (rxn16002; conditional)
Squalene 2,3-oxide => Taraxerol (rxn16318; conditional)
Farnesyldiphosphate => PPi + 5-Epiaristolochene (rxn16418; conditional)
2 NADPH + 2 O2 + 2 H+ + 5-Epiaristolochene => 2 H2O + 2 NADP + Capsidiol (rxn16417; conditional)
NADPH + O2 + H+ + Solavetivol => 2 H2O + NADP + Solavetivone (rxn16421; conditional)
Farnesyldiphosphate <=> PPi + (+)-alpha-Barbatene (rxn16456; conditional)
beta-Bisabolene => (S)-beta-Macrocarpene (rxn16467; conditional)
Squalene 2,3-oxide => Cucurbitadienol (rxn16534; conditional)
Squalene 2,3-oxide => (17Z)-Protosta-17(20),24-dien-3beta-ol (rxn16535; conditional)
H2O + Squalene 2,3-oxide => Arabidiol (rxn16546; conditional)
Squalene 2,3-oxide => Thalianol (rxn16555; conditional)
Squalene 2,3-oxide => Germanicol (rxn16556; conditional)
Squalene 2,3-oxide => Isomultiflorenol (rxn16557; conditional)
Supraene => Dammara-20,24-diene (rxn16558; conditional)
H2O + Squalene 2,3-oxide => Lupan-3beta,20-diol (rxn16591; conditional)
Squalene 2,3-oxide => Tirucalla-7,24-dien-3beta-ol (rxn16754; conditional)
Farnesyldiphosphate => PPi + (+)-beta-Chamigrene (rxn24915; gapfilling)